Sult1b1 (MGI:MGI:2136282)
Organism: Mus musculus
Type: Gene Ontology causal activity model

Annotated activities:
- Sult1b1 has aryl sulfotransferase activity [direct assay: PMID 9644246]
- Sult1b1 acts causally upstream of or within sulfation [sequence orthology: PMID 19548878]
- Sult1b1 has sulfotransferase activity [direct assay: PMID 19548878]
Other statements:
- Sult1b1 (located in cytosol) [author statement supported by traceable reference: PMID 9644246]